unm_tc218 (ZFIN:ZDB-GENE-070117-348)
GO-CAM causal activity model. Organism: Danio rerio.

Annotated activities:
- ZDB-GENE-070117-348 acts causally upstream of or within developmental pigmentation [mutant phenotype: PMID 9007256]